Regulog: HisR - Bacillales
Species: Bacillales
Database: RegPrecise 3
Biological process: Histidine biosynthesis
Effector: Histidine
Regulator family: TrpR
Regulator type: Transcription factor
Regulation mode: repressor
Genomes: Bacillus clausii KSM-K16 (9 genes); Oceanobacillus iheyensis HTE831 (10 genes); Bacillus subtilis subsp. subtilis str. 168 (9 genes); Geobacillus kaustophilus HTA426 (2 genes); Bacillus halodurans C-125 (9 genes); Bacillus licheniformis DSM 13 (9 genes); Bacillus pumilus SAFR-032 (9 genes); Paenibacillus sp. JDR-2 (8 genes); Bacillus amyloliquefaciens FZB42 (9 genes); Anoxybacillus flavithermus WK1 (9 genes)
Most common sites: CATATTAGCGAACTAAAGGA, TACATTAGCAAACTAAAGGA, TATATTAGCGAACTAAAGTA, TGATTTAGCAAACTAAAGTA, TGATTTAATAAGATAAAGGA, AACTTTACTTAGATAAAGTG

Regulated gene orthologs, most conserved first:
- hisZ (ATP phosphoribosyltransferase regulatory subunit (EC 2.4.2.17)): 10 of 10 genomes (ABC3050, OB0553, BSU34930, GK3077, BH3584, BLi03738, BPUM_3128, Pjdr2_0159, RBAM_032140, Aflv_2537)
- hisG (ATP phosphoribosyltransferase catalytic subunit (EC 2.4.2.17)): 10 of 10 genomes (ABC3049, OB0552, BSU34920, GK3076, BH3583, BLi03737, BPUM_3127, Pjdr2_0160, RBAM_032130, Aflv_2536)
- hisD (Histidinol dehydrogenase (EC 1.1.1.23)): 9 of 10 genomes (ABC3048, OB0551, BSU34910, BH3582, BLi03736, BPUM_3126, Pjdr2_0161, RBAM_032120, Aflv_2535)
- hisB (Imidazoleglycerol-phosphate dehydratase (EC 4.2.1.19)): 9 of 10 genomes (ABC3047, OB0550, BSU34900, BH3581, BLi03735, BPUM_3125, Pjdr2_0162, RBAM_032110, Aflv_2534)
- hisH (Imidazole glycerol phosphate synthase amidotransferase subunit (EC 2.4.2.-)): 9 of 10 genomes (ABC3046, OB0549, BSU34890, BH3580, BLi03734, BPUM_3124, Pjdr2_0163, RBAM_032100, Aflv_2533)
- hisF (Imidazole glycerol phosphate synthase cyclase subunit (EC 4.1.3.-)): 9 of 10 genomes (ABC3044, OB0547, BSU34870, BH3578, BLi03732, BPUM_3122, Pjdr2_0164, RBAM_032080, Aflv_2531)
- hisIE (Phosphoribosyl-AMP cyclohydrolase (EC 3.5.4.19) / Phosphoribosyl-ATP pyrophosphatase (EC 3.6.1.31)): 9 of 10 genomes (ABC3043, OB0546, BSU34860, BH3577, BLi03731, BPUM_3121, Pjdr2_0165, RBAM_032070, Aflv_2530)
- hisA (Phosphoribosylformimino-5-aminoimidazole carboxamide ribotide isomerase (EC 5.3.1.16)): 8 of 10 genomes (ABC3045, OB0548, BSU34880, BH3579, BLi03733, BPUM_3123, RBAM_032090, Aflv_2532)
- yuiF (Histidine permease): 8 of 10 genomes (ABC2918, OB0879, BSU32040, BH3359, BLi03386, BPUM_2865, RBAM_029090, Aflv_1385)
- hisC (Histidinol-phosphate aminotransferase (EC 2.6.1.9)): 1 of 10 genomes (OB0545)
- hisJ (Histidinol-phosphatase (EC 3.1.3.15)): 1 of 10 genomes (Pjdr2_0166)
